hydrogen production VIII

2 reactions in ModelSEED biochemistry, ordered through shared intermediates.

1. bidirectional hydrogenase (rxn19908): H2 + Oxidized-ferredoxins <=> 2 H+ + Reduced-ferredoxins. EC 1.12.7.2
2. unnamed reaction (rxn45849): H2 + 2 Oxidized-ferredoxins <=> 2 H+ + 2 Reduced-ferredoxins. EC 1.12.7.2

Classes: Hydrogen Production; Fermentation to Butanoate; L-glutamate Degradation; Fermentation of Pyruvate; Fermentation to Short-Chain Fatty Acids; ; Proteinogenic Amino Acid Degradation; Amino Acid Degradation; Generation of Precursor Metabolite and Energy; Degradation/Utilization/Assimilation

Contained in: superpathway of hydrogen production; hydrogen production VI; superpathway of photosynthetic hydrogen production; superpathway of fermentation (Chlamydomonas reinhardtii); L-glutamate degradation VII (to butanoate)